Amplified FGFR to RAS-ERK signaling pathway
KEGG network element N00020, Homo sapiens
Type: Variant

Definition:
FGFR* -> GRB2 -> SOS -> RAS -> RAF -> MEK -> ERK

Steps:
1) FGFR* (FGFR1*, FGFR2*) activates GRB2.
2) GRB2 activates SOS (SOS1, SOS2).
3) SOS activates RAS (HRAS, KRAS, NRAS).
4) RAS activates RAF (ARAF, BRAF, RAF1).
5) RAF activates MEK (MAP2K1, MAP2K2).
6) MEK activates ERK (MAPK1, MAPK3).

Variants:
- 2260v1 (FGFR*)  FGFR1 amplification
- 2263v1 (FGFR*)  FGFR2 amplification

Genes:
- FGFR1; fibroblast growth factor receptor 1 (GeneID 2260)
- FGFR2; fibroblast growth factor receptor 2 (GeneID 2263)
- GRB2; growth factor receptor bound protein 2 (GeneID 2885)
- SOS1; SOS Ras/Rac guanine nucleotide exchange factor 1 (GeneID 6654)
- SOS2; SOS Ras/Rho guanine nucleotide exchange factor 2 (GeneID 6655)
- HRAS; HRas proto-oncogene, GTPase (GeneID 3265)
- KRAS; KRAS proto-oncogene, GTPase (GeneID 3845)
- NRAS; NRAS proto-oncogene, GTPase (GeneID 4893)
- ARAF; A-Raf proto-oncogene, serine/threonine kinase (GeneID 369)
- BRAF; B-Raf proto-oncogene, serine/threonine kinase (GeneID 673)
- RAF1; Raf-1 proto-oncogene, serine/threonine kinase (GeneID 5894)
- MAP2K1; mitogen-activated protein kinase kinase 1 (GeneID 5604)
- MAP2K2; mitogen-activated protein kinase kinase 2 (GeneID 5605)
- MAPK1; mitogen-activated protein kinase 1 (GeneID 5594)
- MAPK3; mitogen-activated protein kinase 3 (GeneID 5595)

Network maps:
- Gastric cancer (nt06261)
- Breast cancer (nt06270)
- ERK signaling (cancer) (nt06210)

Pathways:
- Breast cancer (hsa05224)
- Gastric cancer (hsa05226)

Diseases:
- Breast cancer (H00031)
- Gastric cancer (H00018)

References:
- Zhang MH et al. Estrogen receptor-positive breast cancer molecular signatures and therapeutic potentials (Review). Biomed Rep 2:41-52 (2014) doi:10.3892/br.2013.187
- Turner N et al. FGFR1 amplification drives endocrine therapy resistance and is a therapeutic target in breast cancer. Cancer Res 70:2085-94 (2010) doi:10.1158/0008-5472.CAN-09-3746
- Katoh M and Nakagama H. FGF receptors: cancer biology and therapeutics. Med Res Rev 34:280-300 (2014) doi:10.1002/med.21288
- Katoh M. FGFR2 abnormalities underlie a spectrum of bone, skin, and cancer pathologies. J Invest Dermatol 129:1861-7 (2009) doi:10.1038/jid.2009.97
- Katoh M. Genetic alterations of FGF receptors: an emerging field in clinical cancer diagnostics and therapeutics. Expert Rev Anticancer Ther 10:1375-9 (2010) doi:10.1586/era.10.128
